Organism: Mus musculus

Ligands in cell-cell communication lists:
- [this receptor]: listed by CellChatDB v2; PCDH signalling; cell-cell contact; PMID 35253643, 32694982

Receptor: Pcdhac1